EC 3.2.1.76: L-iduronidase (BRENDA) (part 3 of 4)
Reaction: O-(alpha-L-iduronic acid)-(1-4)-D-O-(alpha glucosamine 6-sulfate)-(1-4)-L-O-(alpha-L-iduronic acid)-D-O-2,5-anhydro-mannitol 6-sulfate + H2O = D-O-(alpha glucosamine 6-sulfate)-(1-4)-L-O-(alpha-L-iduronic acid)-D-O-2,5-anhydro-mannitol 6-sulfate + alpha-L-iduronic acid

Variants (continued):
- E178K (intermediate mucopolysaccharidosis type I phenotype); Homo sapiens [Sugawara 2008]
- E182A (catalytically inactive); Homo sapiens [Brooks 2001]
- E182K (mutation found in patients with mucopolysaccharidosis type I, catalytically inactive); Homo sapiens [Brooks 2001]
- E182K (severe mucopolysaccharidosis type I phenotype); Homo sapiens [Sugawara 2008]
- E276K (E276K/E276K is a naturally occuring rare homozygous mutant genotype with only residual enzyme activity and thermal instability at 37°C); Homo sapiens [Oussoren 2013]
- E299A (catalytically inactive); Homo sapiens [Brooks 2001]
- E640Cfs (naturally occuring mutation in the IDUA gene from an MPS I patient); Homo sapiens [Kasper 2010]
- F602I (naturally occurring mutation in the IDUA gene of a mucopolysaccharidosis type I patient, construction by site-directed mutagenesis for expression in CHO cells, the recombinant mutant shows about 5fold increased activity in CHO cell lysate and altered subcellular localization compared to the recombinant wild-type enzyme); Homo sapiens [Yogalingam 2004]
- G208D (severe mucopolysaccharidosis type I phenotype); Homo sapiens [Sugawara 2008]
- G208V (severe mucopolysaccharidosis type I phenotype); Homo sapiens [Sugawara 2008]
- G265R (naturally occurring mutation in the IDUA gene of a mucopolysaccharidosis type I patient, construction by site-directed mutagenesis for expression in CHO cells, the recombinant mutant shows reduced activity in CHO cell lysate and altered subcellular localization compared to the recombinant wild-type enzyme); Homo sapiens [Yogalingam 2004]
- G51D (severe mucopolysaccharidosis type I phenotype); Homo sapiens [Sugawara 2008]
- H240R (attenuated mucopolysaccharidosis type I phenotype); Homo sapiens [Sugawara 2008]
- H82P (intermediate mucopolysaccharidosis type I phenotype); Homo sapiens [Sugawara 2008]
- H82Q (naturally occurring mutation in the IDUA gene of a mucopolysaccharidosis type I patient, construction by site-directed mutagenesis for expression in CHO cells, the recombinant mutant shows 8fold increased activity in CHO cell lysate and altered subcellular localization compared to the recombinant wild-type enzyme); Homo sapiens [Yogalingam 2004]
- I270S (severe mucopolysaccharidosis type I phenotype); Homo sapiens [Sugawara 2008]
- I270S/P533R/R268X (identification of naturally occurring mutation of a tunesian patient, homoallelic for P533R mutation, heteroallelic for missense mutation I270S and nonsense mutation R268X, and a deletion mutation in exon 13, the mutations are involved in development of the lysosomal storage disorder mucopolysaccharidosis type I, MPSI, the patient shows the Huler phenotype, overview); Homo sapiens [Laradi 2005]
- L218P (homozygous genotype with only residual enzyme activity); Homo sapiens [Oussoren 2013]
- L218P (severe mucopolysaccharidosis type I phenotype); Homo sapiens [Sugawara 2008]
- L238Q (naturally occurring mutation in the IDUA gene of a mucopolysaccharidosis type I patient, construction by site-directed mutagenesis for expression in CHO cells, the recombinant mutant shows about 3.5fold increased activity in CHO cell lysate and altered subcellular localization compared to the recombinant wild-type enzyme); Homo sapiens [Yogalingam 2004]
- L346R (intermediate mucopolysaccharidosis type I phenotype); Homo sapiens [Sugawara 2008]
- L346R (the missense mutation is associated with mucopolysaccharidosis type I); Homo sapiens [Sun 2011]
- L490P (homozygous genotype with only residual enzyme activity); Homo sapiens [Oussoren 2013]
- L490P (intermediate mucopolysaccharidosis type I phenotype); Homo sapiens [Sugawara 2008]
- M1T (the mutation is identified in a Chinese family with autosomal recessive mucopolysaccharidosis I); Homo sapiens [Liu 2023]
- N350I (attenuated mucopolysaccharidosis type I phenotype); Homo sapiens [Sugawara 2008]
- P183R (severe mucopolysaccharidosis type I phenotype); Homo sapiens [Sugawara 2008]
- P496L (intermediate mucopolysaccharidosis type I phenotype); Homo sapiens [Sugawara 2008]
- P496R (severe mucopolysaccharidosis type I phenotype); Homo sapiens [Sugawara 2008]
- P533R (homozygous genotype with only residual enzyme activity); Homo sapiens [Oussoren 2013]
- P533R (identification of naturally occurring mutation of two tunesian patient, homoallelic for P533R mutation, the mutation is involved in development of the lysosomal storage disorder mucopolysaccharidosis type I, MPSI, the patient shows the Huler-Scheie phenotype, overview); Homo sapiens [Laradi 2005]
- Q380R (attenuated mucopolysaccharidosis type I phenotype); Homo sapiens [Sugawara 2008]
- Q380R (naturally occuring mutation in the IDUA gene from an MPS I patient); Homo sapiens [Kasper 2010]
- Q584X (the missense mutation is associated with mucopolysaccharidosis type I); Homo sapiens [Sun 2011]
- Q60X (the missense mutation is associated with mucopolysaccharidosis type I); Homo sapiens [Sun 2011]
- Q70X (homozygous genotype with only residual enzyme activity); Homo sapiens [Oussoren 2013]
- Q70X (naturally occuring mutation in the IDUA gene from an MPS I patient); Homo sapiens [Kasper 2010]
- Q70X/R383H (a genotype with only residual enzyme activity); Homo sapiens [Oussoren 2013]
- R363C (naturally occurring mutation in the IDUA gene of a mucopolysaccharidosis type I patient, construction by site-directed mutagenesis for expression in CHO cells, inactive recombinant mutant); Homo sapiens [Yogalingam 2004]
- R363C (severe mucopolysaccharidosis type I phenotype); Homo sapiens [Sugawara 2008]
- R363H (the missense mutation is associated with hepatosplenomegaly, joint stiffness, corneal clouding, and slightly mental delay in mucopolysaccharidosis type I patients and displays 2.3% of wild type activity); Homo sapiens [Sun 2011]
- R383H (attenuated mucopolysaccharidosis type I phenotype); Homo sapiens [Sugawara 2008]
- R383H (homozygous genotype with only residual enzyme activity); Homo sapiens [Oussoren 2013]
- R489P (severe mucopolysaccharidosis type I phenotype); Homo sapiens [Sugawara 2008]
- R492P (attenuated mucopolysaccharidosis type I phenotype); Homo sapiens [Sugawara 2008]
- R619G (the missense mutation is associated with mucopolysaccharidosis type I); Homo sapiens [Sun 2011]
- R621X/974ins12 (a genotype with only residual enzyme activity); Homo sapiens [Oussoren 2013]
- R628X (naturally occuring mutation in the IDUA gene from an MPS I patient); Homo sapiens [Kasper 2010]
- R89Q (attenuated mucopolysaccharidosis type I phenotype); Homo sapiens [Sugawara 2008]
- R89Q (protein level is lowered to 10% of normal control); Homo sapiens [Hein 2003]
- R98W (strongly reduced activity, protein level not effected); Homo sapiens [Hein 2003]
- S260F (intermediate mucopolysaccharidosis type I phenotype); Homo sapiens [Sugawara 2008]
- S423R (naturally occurring mutation in the IDUA gene of a mucopolysaccharidosis type I patient, construction by site-directed mutagenesis for expression in CHO cells, the recombinant mutant shows 11fold increased activity in CHO cell lysate and altered subcellular localization compared to the recombinant wild-type enzyme); Homo sapiens [Yogalingam 2004]
- T364M (intermediate mucopolysaccharidosis type I phenotype); Homo sapiens [Sugawara 2008]
- T364M (the missense mutation is associated with mucopolysaccharidosis type I); Homo sapiens [Sun 2011]
- T366P (severe mucopolysaccharidosis type I phenotype); Homo sapiens [Sugawara 2008]
- T388R (severe mucopolysaccharidosis type I phenotype); Homo sapiens [Sugawara 2008]
- V620F (naturally occuring mutation in the IDUA gene from an MPS I patient); Homo sapiens [Kasper 2010]
- W402X (homozygous genotype with only residual enzyme activity); Homo sapiens [Oussoren 2013]
- W402X (naturally occuring mutation in the IDUA gene from an MPS I patient); Homo sapiens [Kasper 2010]
- W402X (the missense mutation is associated with mucopolysaccharidosis type I); Homo sapiens [Sun 2011]
- W626X (naturally occuring mutation in the IDUA gene from an MPS I patient); Homo sapiens [Kasper 2010]
- Y167X (naturally occuring mutation in the IDUA gene from an MPS I patient); Homo sapiens [Kasper 2010]
- Y343X (the missense mutation is associated with mucopolysaccharidosis type I); Homo sapiens [Sun 2011]

Subunits:
- structure determination, PDB code 1Y24, using the crystal structure of the beta-xylosidase from Thermoanaerobacterium saccharolyticum, EC 3.2.1.37, structure modeling; Homo sapiens [Rempel 2005]
- x * 69000; Homo sapiens [Baldo 2012]
- x * 69908, sequence calculation; Homo sapiens [Maita 2012]
- x * 71000, SDS-PAGE; Homo sapiens [Cardon 2019]
- x * 76600, recombinant glycosylated enzyme expressed from Brassica napus seeds, SDS-PAGE, x * 76700, recombinant glycosylated enzyme expressed from Nicotiana tabacum seeds, SDS-PAGE; Homo sapiens [Galpin 2010]
- x * 77000, recombinant wild-tyype enzyme, extracellular secreted precursor enzyme form, SDS-PAGE, x * 74000, recombinant wild-type enzyme, intracellular precursor enzyme form, SDS-PAGE, x * 69000, recombinant wild-type enzyme, intracellular processed enzyme form 1, SDS-PAGE, x * 65000, recombinant wild-type enzyme, intracellular processed enzyme form 2, SDS-PAGE, x * 49000, recombinant wild-type enzyme, intracellular processed enzyme form 3, SDS-PAGE; Homo sapiens [Yogalingam 2004]
- x * 78000, recombinant glycosylated enzyme, SDS-PAGE; Homo sapiens [Fu 2009]
- x * 83000, recombinant wild-type enzyme, SDS-PAGE, x * 125000, recombinant RAP-fusion enzyme, SDS-PAGE; Homo sapiens [Prince 2004]
- dimer; Homo sapiens [Rome 1982, Kakkis 1994]
- dimer (2 * 30000, SDS-PAGE); Homo sapiens [Matalon 1971]
- dimer (2 * 31000, SDS-PAGE); Homo sapiens [Rome 1978]
- oligomer (x * 85000, SDS-PAGE); Homo sapiens [Jung 2013]

Molecular weight:
- 125000 Da (x * 83000, recombinant wild-type enzyme, SDS-PAGE, x * 125000, recombinant RAP-fusion enzyme, SDS-PAGE); Homo sapiens [Prince 2004]
- 30000 Da (2 * 30000, SDS-PAGE); Homo sapiens [Matalon 1971]
- 31000 Da (2 * 31000, SDS-PAGE); Homo sapiens [Rome 1978]
- 480000 Da (gel filtration and native PAGE); Homo sapiens [Jung 2013]
- 49000 Da (x * 77000, recombinant wild-tyype enzyme, extracellular secreted precursor enzyme form, SDS-PAGE, x * 74000, recombinant wild-type enzyme, intracellular precursor enzyme form, SDS-PAGE, x * 69000, recombinant wild-type enzyme, intracellular processed enzyme form 1, SDS-PAGE, x * 65000, recombinant wild-type enzyme, intracellular processed enzyme form 2, SDS-PAGE, x * 49000, recombinant wild-type enzyme, intracellular processed enzyme form 3, SDS-PAGE); Homo sapiens [Yogalingam 2004]
- 60000 Da (gel filtration); Homo sapiens [Rome 1978]
- 60000 Da (sedimentation equilibrium); Homo sapiens [Rome 1982]
- 65000 Da (gel filtration, form I and II from liver); Homo sapiens [Clements 1989]
- 65000 Da (x * 77000, recombinant wild-tyype enzyme, extracellular secreted precursor enzyme form, SDS-PAGE, x * 74000, recombinant wild-type enzyme, intracellular precursor enzyme form, SDS-PAGE, x * 69000, recombinant wild-type enzyme, intracellular processed enzyme form 1, SDS-PAGE, x * 65000, recombinant wild-type enzyme, intracellular processed enzyme form 2, SDS-PAGE, x * 49000, recombinant wild-type enzyme, intracellular processed enzyme form 3, SDS-PAGE); Homo sapiens [Yogalingam 2004]
- 67000 Da (gel filtration, L-iduronidase II); Homo sapiens [Shapiro 1976]
- 68000 Da (gel filtration, soluble form); Homo sapiens [Schuchmann 1984b]
- 69000 Da (Western blot analysis, mature component after incorporation into cells); Homo sapiens [Tsukimura 2008]
- 69000 Da (x * 69000); Homo sapiens [Baldo 2012]
- 69000 Da (x * 77000, recombinant wild-tyype enzyme, extracellular secreted precursor enzyme form, SDS-PAGE, x * 74000, recombinant wild-type enzyme, intracellular precursor enzyme form, SDS-PAGE, x * 69000, recombinant wild-type enzyme, intracellular processed enzyme form 1, SDS-PAGE, x * 65000, recombinant wild-type enzyme, intracellular processed enzyme form 2, SDS-PAGE, x * 49000, recombinant wild-type enzyme, intracellular processed enzyme form 3, SDS-PAGE); Homo sapiens [Yogalingam 2004]
- 69908 Da (x * 69908, sequence calculation); Homo sapiens [Maita 2012]
- 70000 Da (gel filtration); Sus scrofa [Ohshita 1989]
- 74000 Da (SDS-PAGE); Homo sapiens [Chen 2006]
- 74000 Da (wild type enzyme, SDS-PAGE, intracellulary processed to form fragments of 69000 Da and 65000 Da); Homo sapiens [Brooks 2001]
- 74000 Da (x * 77000, recombinant wild-tyype enzyme, extracellular secreted precursor enzyme form, SDS-PAGE, x * 74000, recombinant wild-type enzyme, intracellular precursor enzyme form, SDS-PAGE, x * 69000, recombinant wild-type enzyme, intracellular processed enzyme form 1, SDS-PAGE, x * 65000, recombinant wild-type enzyme, intracellular processed enzyme form 2, SDS-PAGE, x * 49000, recombinant wild-type enzyme, intracellular processed enzyme form 3, SDS-PAGE); Homo sapiens [Yogalingam 2004]
- 76000 Da (Western blot analysis, mature component after incorporation into cells); Homo sapiens [Tsukimura 2008]
- 76600 Da (x * 76600, recombinant glycosylated enzyme expressed from Brassica napus seeds, SDS-PAGE, x * 76700, recombinant glycosylated enzyme expressed from Nicotiana tabacum seeds, SDS-PAGE); Homo sapiens [Galpin 2010]
- 76700 Da (x * 76600, recombinant glycosylated enzyme expressed from Brassica napus seeds, SDS-PAGE, x * 76700, recombinant glycosylated enzyme expressed from Nicotiana tabacum seeds, SDS-PAGE); Homo sapiens [Galpin 2010]
- 77000 Da (x * 77000, recombinant wild-tyype enzyme, extracellular secreted precursor enzyme form, SDS-PAGE, x * 74000, recombinant wild-type enzyme, intracellular precursor enzyme form, SDS-PAGE, x * 69000, recombinant wild-type enzyme, intracellular processed enzyme form 1, SDS-PAGE, x * 65000, recombinant wild-type enzyme, intracellular processed enzyme form 2, SDS-PAGE, x * 49000, recombinant wild-type enzyme, intracellular processed enzyme form 3, SDS-PAGE); Homo sapiens [Yogalingam 2004]
- 78000 Da (x * 78000, recombinant glycosylated enzyme, SDS-PAGE); Homo sapiens [Fu 2009]
- 79000 Da (SDS-PAGE); Homo sapiens [Kermode 2007]
- 83000 Da (Western blot analysis, before incorporation into cells); Homo sapiens [Tsukimura 2008]
- 83000 Da (x * 83000, recombinant wild-type enzyme, SDS-PAGE, x * 125000, recombinant RAP-fusion enzyme, SDS-PAGE); Homo sapiens [Prince 2004]
- 85000 Da (gel filtration, membrane associated form); Homo sapiens [Schuchmann 1984b]
- 85000 Da (x * 85000, SDS-PAGE); Homo sapiens [Jung 2013]
- 87000 Da (gel filtration, L-iduronidase I); Homo sapiens [Shapiro 1976]

pH optimum:
- 2.7; Homo sapiens [Mandelli 2002a]
- 2.8; Homo sapiens [Breier 2017]
- 3-3.5; Sus scrofa [Ohshita 1989]
- 3-3.5 (both forms); Homo sapiens [Shapiro 1976]
- 3.4 (assay at); Homo sapiens [Jung 2013]
- 3.5; Rattus norvegicus [Weissmann 1972]
- 4; Homo sapiens [Rome 1982]
- 4 (phenyl alpha-L-iduronide as substrate); Homo sapiens [Rome 1978]
- 4.2 (assay at); Homo sapiens [Yogalingam 2004]
- 4.4 (anhydromannitol iduronide as substrate); Homo sapiens [Rome 1978]
- 4.5; Homo sapiens [Clements 1985a]
- 4.5 (anhydromannitol as substrate); Homo sapiens [Rome 1982]
- 4.5 (assay at); Homo sapiens [Fu 2009]
- 5.8 (assay at); Homo sapiens [Prince 2004, Belichenko 2005]

pH range:
- 3.5-7.5; Homo sapiens [Clements 1985a]

Temperature optimum:
- 21 °C (assay at); Homo sapiens [Jung 2013]
- 22-37 °C (assay at); Mus musculus [Ou 2014]
- 32 °C (assay at); Homo sapiens [Yogalingam 2004]
- 37 °C (assay at); Homo sapiens [Prince 2004, Belichenko 2005, Fu 2009, Oussoren 2013]

pH stability:
- 3 (rapidly inactivated); Homo sapiens [Clements 1985a]
- 8 (rapidly inactivated); Homo sapiens [Clements 1985a]

Thermal stability:
- 50 °C (enzyme from mucopolysaccharidosis patients is more stable than enzyme from healthy individuals); Homo sapiens [Mandelli 2002a]
- 55 °C (both forms are stable over 30 min); Homo sapiens [Shapiro 1976]
- 65 °C (L-iduronidase II is more labile); Homo sapiens [Shapiro 1976]

Stability:
- the enzyme activity significantly decayes starting at 21 days after the filter paper was impregnated with blood; Homo sapiens [Breier 2017]
- the lysosomal (or tissue) half-life of recombinant human IDU appears to be approximately 6-7 days because a 3fold higher than normal enzyme level (300%) elevation is reduced to about 20% over a period of 28 days; Homo sapiens [Vite 2011]

Storage:
- 4°C, 0.03M sodium dimethylglutarate buffer, 10% glycerol, 0.5 M NaCl, pH 6 or 3.7, 18 months, 80% of activity retained; Homo sapiens [Clements 1985a]

Organic solvents:
- Methanol (quite stable towards molar concentrations of methanol); Homo sapiens [Nieman 2003]

Crystal structure:
- crystallized from different solution using the hanging-drop crystallization method; Homo sapiens [Ruth 2000]
- purified recombinant enzyme, hanging drop vapour diffusion method, 4 mg/ml protein, mixing of 0.008 ml of both protein solution and reservoir solution, the latter containing 18% w/v PEG 3350, 0.18 M K/Na-tartrate, 3% w/v PEG MME 5000, 0.02 M ammonium sulfate, and 0.01 M MES-Na, pH 6.5, 25°C, 2-3 days, X-ray diffraction structure determination and analysis at 2.3 A resolution, mercury-derivative crystals by single-wavelength anomalous dispersion data, Hg peak wavelength; Homo sapiens [Maita 2012]
- structure analysis of enzyme-substrate complex, PDB IDs 3W81 and 3W82; Homo sapiens [Maita 2013]

Cloning:
- commercially available recombinant human iduronidase (Aldurazyme) produced in Chinese-hamster-ovary cells; Homo sapiens [Pastores 2008]
- expressed in Arabidopsis thaliana complex-glycan-deficient mutants; Homo sapiens [Downing 2006]
- expressed in Brassica rapa hairy roots; Homo sapiens [Cardon 2019]
- expressed in CHO cells; Homo sapiens [Ruth 2000]
- expressed in CHO-K1 cells; Homo sapiens [Hein 2003, Brooks 2001]
- expressed in Mus musculus brain; Homo sapiens [Chung 2007]
- expressed in Mus musculus liver, spleen, kidney, heart and lung; Homo sapiens [Di Domenico 2006]
- expressed in Nicotiana tabacum leaves; Homo sapiens [Kermode 2007]
- expressed in Rattus norvegicus primary neurons using lentivirus vectors; Homo sapiens [Chen 2006]
- expression in CHO-K1 cells; Homo sapiens [Unger 1994]
- expression in Cos-1 cells; Canis sp., Mus musculus [Stoltzfus 1992, Clarke 1994]
- expression in retroviral transduced fibroblasts; Homo sapiens [Stewart 1997]
- expression of IDUA with and without a C-terminal endoplasmic reticulum-retention sequence SEKDEL, in seeds of Brassica napus and Nicotiana tabacum under the control of regulatory 5'-, signal-peptide-encoding-, and 3'-sequences from the arcelin 5-I gene of Phaseolus vulgaris; Homo sapiens [Galpin 2010]
- expression of wild-type enzyme and enzyme in fusion with the human receptor-associated protein, RAP, in LRP1-null CHO-K1 cells; Homo sapiens [Prince 2004]
- gene IDUA, screening and genotyping of nonsense, 4 missense, 1 deletion, and 2 splice site intron mutations in 10 MPS I patients, development and evaluation of a dHPLC screening method, overview; Homo sapiens [Kasper 2010]
- genotyping of different mucopolysaccharidosis type I patient cell lines, overview; Homo sapiens [Oussoren 2013]
- human-mouse somatic cell hybrids; Homo sapiens [Schuchmann 1984a]
- IDUA cloning in Escherichia coli strain BL21, and overexpression in transgenic Nicotiana tabacum BY-2 cells, establishing and evaluation of the expression system, overview. A plant signal peptide is essential for proper expression and secretion of the glycosylated recombinant hIDUA into the cultured media of transgenic BY-2 cells, transfection by Agrobacterium tumefaciens, strain LBA4404; Homo sapiens [Fu 2009]
- IDUA gene, determination of mutant sequences from mucopolysaccharidosis type I enzymes, genotyping, expression of wild-type and mutant enzymes in CHO cells; Homo sapiens [Yogalingam 2004]
- incorporated via mannose 6-phosphate receptors into human fibroblasts from a patient with MPS I (F17) or a healthy subject (F592), into cultured mouse osteoblasts (MC3T3-E1) or cultured mouse fibroblasts (F665); Homo sapiens [Tsukimura 2008]
- recombinant expression in baby hamster kidney cells; Homo sapiens [Baldo 2012]

Purification:
- Eshmuno S column chromatography and Toyopearl phenyl 650 M column chromatography; Homo sapiens [Cardon 2019]
- native and recombinant wild-type and mutant enzymes partially by immunoprecipitation; Homo sapiens [Yogalingam 2004]
- recombinant enzyme with and without a C-terminal ER-retention signal from seeds of Brassica napus and Nicotiana tabacum by lectinb affinity, immunoaffinity, and adsorption chromatography; Homo sapiens [Galpin 2010]
- recombinant wild-type enzyme and human receptor-associated protein RAP-fusion enzyme from LRP1-null CHO-K1 cells by heparin affinity and hydrophobic interaction chromatography, and gel fitration; Homo sapiens [Prince 2004]
- the commercial preparation of recombinant enzyme expressed in CHO cells is further purified by gel filtration; Homo sapiens [Maita 2012]

References:
[Matalon 1971] Matalon, R.; Cifonelli, J.A.; Dorfmann, A. L-Iduronidase in cultured human fibroblasts and liver (1971), Biochem. Biophys. Res. Commun., 42, 340-345.
[Weissmann 1972] Weissmann, B.; Santiago, R. alpha-L-Iduronidase in lysosomal extracts (1972), Biochem. Biophys. Res. Commun., 46, 1430-1433.
[Shapiro 1976] Shapiro, L.J.; Hall, C.W.; Leder, I.G.; Neufeld, E.F. The relationship of alpha-L-iduronidase and hurler corrective faktor (1976), Arch. Biochem. Biophys., 172, 156-161.
[Rome 1978] Rome, L.H.; Garvin, A.J.; Neufeld, E.F. Human kidney alpha-L-iduronidase: purification and characterization (1978), Arch. Biochem. Biophys., 189, 344-353.
[Clements 1989] Clements, P.R.; Brooks, D.A.; McCourt, P.A.G.; Hopwood, J.J. Immunopurification and characterization of human alpha-L-iduronidase with the use of monoclonal antibodies (1989), Biochem. J., 259, 199-208.
[Ohshita 1989] Ohshita, T.; Sakuda, H.; Nakasone, S.; Iwamasa, T. Purification, characterization and localization of pig liver alpha-L-iduronidase (1989), Eur. J. Biochem., 179, 201-207.
[Clements 1985a] Clements, P.R.; Brooks, D.A.; Saccone, G.T.P; Hopwood, J.J. Human alpha-L-iduronidase. 1. purification, monoclonal antibody production, native and subunit molecular mass (1985), Eur. J. Biochem., 152, 21-28.
[Schuchmann 1984a] Schuchmann, E.H.; Astrin, K.H.; Aula, P.; Desnick, R.J. Regional assignment of the structural gene for human alpha-L-iduronidase (1984), Proc. Natl. Acad. Sci. USA, 81, 1169-1173.
[Schuchmann 1984b] Schuchmann, E.H.; Guzmann, N.A.; Desnick, R.J. Human alpha-L-iduronidase. I. Purification and properties of the high uptake (higher molecular weight) and the low uptake (processed) forms (1984), J. Biol. Chem., 259, 3132-3140.
[Rome 1982] Rome, L.H. alpha-L-Iduronidase from human kidney (1982), Methods Enzymol., 83, 578-583.
[Stoltzfus 1992] Stoltzfus, L.J.; Sosa-Pineda, B.; Moskowitz, S.M.; Menon, K.P.; Dlott, B.; Hooper, L.; Teplow, D.B.; Shull, R.M.; Neufeld, E.F. Cloning and characterization of cDNA encoding canine alpha-L-iduronidase (1992), J. Biol. Chem., 267, 6570-6575.
[Unger 1994] Unger, E.G.; Durrant, J.; Anson, D.S.; Hopwood, J.J. Recombinant alpha-L-iduronidase: characterization of the purified enzyme and correction of mucopolysaccharidosis type I fibroblasts (1994), Biochem. J., 304, 43-49.
[Kakkis 1994] Kakkis, E.D.; Matynia, A.; Jonas, A.J.; Neufeld, E.F. Overexpression of the human lysosomal enzyme alpha-L-iduronidase in chinese hamster ovary cells (1994), Protein Expr. Purif., 5, 225-232.
[Stewart 1997] Stewart, K.; Brown, O.A.; Morelli, A.E.; Fairbairn, L.J.; Lashford, L.S.; Cooper, A.; Hatton, C.E.; Dexter, T.M.; Castro, M.G.; Lowenstein, P.R. Uptake of alpha-(L)-iduronidase produced by retrovirally transduced fibroblasts into neuronal and glial cells in vitro (1997), Gene Ther., 4, 63-75.
[Clarke 1994] Clarke, L.A.; Nasir, J.; Zhang, H.; McDonald, H.; Applegarth, D.A.; Hayden, M.R.; Toone, J. Murine alpha-L-iduronidase: cDNA isolation and expression (1994), Genomics, 24, 311-316.
[Ruth 2000] Ruth, L.; Eisenberg, D.; Neufeld, E.F. alpha-L-Iduronidase forms semi-crystalline spherulites with amyloid-like properties (2000), Acta Crystallogr. Sect. D, 56, 524-528.
[Mandelli 2002a] Mandelli, J.; Wajner, A.; Pires, R.F.; Giugliani, R.; Coelho, J.C. Detection of mucopolysaccharidosis type I heterozygotes based on the biochemical characteristics of leukocyte alpha-L-iduronidase (2002), Arch. Med. Res., 33, 20-24.
[Nieman 2003] Nieman, C.E.; Wong, A.W.; He, S.; Clarke, L.; Hopwood, J.J.; Withers, S.G. Family 39 alpha-L-iduronidases and beta-D-xylosidases react through similar glycosyl-enzyme intermediates: Identification of the human iduronidase nucleophile (2003), Biochemistry, 42, 8054-8065.
[Hein 2003] Hein, L.K.; Hopwood, J.J.; Clements, P.R.; Brooks, D.A. The alpha-L-iduronidase mutations R89Q and R89W result in an attenuated mucopolysaccharidosis type I clinical presentation (2003), Biochim. Biophys. Acta, 1639, 95-103.
[Brooks 2001] Brooks, D.A.; Fabrega, S.; Hein, L.K.; Parkinson, E.J.; Durand, P.; Yogalingam, G.; Matte, U.; Giugliani, R.; Dasvarma, A.; Eslahpazire, J.; Henrissat, B.; Mornon, J.P.; Hopwood, J.J.; Lehn, P. Glycosidase active site mutations in human alpha-L-iduronidase (2001), Glycobiology, 11, 741-750.
[Yogalingam 2004] Yogalingam, G.; Guo, X.H.; Muller, V.J.; Brooks, D.A.; Clements, P.R.; Kakkis, E.D.; Hopwood, J.J. Identification and molecular characterization of alpha-L-iduronidase mutations present in mucopolysaccharidosis type I patients undergoing enzyme replacement therapy (2004), Hum. Mutat., 24, 199-207.
[Prince 2004] Prince, W.S.; McCormick, L.M.; Wendt, D.J.; Fitzpatrick, P.A.; Schwartz, K.L.; Aguilera, A.I.; Koppaka, V.; Christianson, T.M.; Vellard, M.C.; Pavloff, N.; Lemontt, J.F.; Qin, M.; Starr, C.M.; Bu, G.; Zankel, T.C. Lipoprotein receptor binding, cellular uptake, and lysosomal delivery of fusions between the receptor-associated protein (RAP) and alpha-L-iduronidase or acid alpha-glucosidase (2004), J. Biol. Chem., 279, 35037-35046.
[Laradi 2005] Laradi, S.; Tukel, T.; Erazo, M.; Shabbeer, J.; Chkioua, L.; Khedhiri, S.; Ferchichi, S.; Chaabouni, M.; Miled, A.; Desnick, R.J. Mucopolysaccharidosis I: alpha-L-iduronidase mutations in three tunisian families (2005), J. Inherit. Metab. Dis., 28, 1019-1026.
[Rempel 2005] Rempel, B.P.; Clarke, L.A.; Withers, S.G. A homology model for human alpha-L-iduronidase: insights into human disease (2005), Mol. Genet. Metab., 85, 28-37.
[Belichenko 2005] Belichenko, P.V.; Dickson, P.I.; Passage, M.; Jungles, S.; Mobley, W.C.; Kakkis, E.D. Penetration, diffusion, and uptake of recombinant human alpha-L-iduronidase after intraventricular injection into the rat brain (2005), Mol. Genet. Metab., 86, 141-149.
[Di Domenico 2006] Di Domenico, C.; Di Napoli, D.; Gonzalez Y. Reyero, E.; Lombardo, A.; Naldini, L.; Di Natale, P. Limited transgene immune response and long-term expression of human alpha-L-iduronidase in young adult mice with mucopolysaccharidosis type I by liver-directed gene therapy (2006), Hum. Gene Ther., 17, 1112-1121.
[Chen 2006] Chen, F.; Vitry, S.; Hocquemiller, M.; Desmaris, N.; Ausseil, J.; Heard, J.M. Alpha-L-iduronidase transport in neurites (2006), Mol. Genet. Metab., 87, 349-358.
[Chung 2007] Chung, S.; Ma, X.; Liu, Y.; Lee, D.; Tittiger, M.; Ponder, K.P. Effect of neonatal administration of a retroviral vector expressing alpha-L-iduronidase upon lysosomal storage in brain and other organs in mucopolysaccharidosis I mice (2007), Mol. Genet. Metab., 90, 181-192.
[Downing 2006] Downing, W.L.; Galpin, J.D.; Clemens, S.; Lauzon, S.M.; Samuels, A.L.; Pidkowich, M.S.; Clarke, L.A.; Kermode, A.R. Synthesis of enzymatically active human alpha-L-iduronidase in Arabidopsis cgl (complex glycan-deficient) seeds (2006), Plant Biotechnol. J., 4, 169-181.
[Kermode 2007] Kermode, A.R.; Zeng, Y.; Hu, X.; Lauson, S.; Abrams, S.R.; He, X. Ectopic expression of a conifer Abscisic Acid Insensitive3 transcription factor induces high-level synthesis of recombinant human alpha-L-iduronidase in transgenic tobacco leaves (2007), Plant Mol. Biol., 63, 763-776.
[Tsukimura 2008] Tsukimura, T.; Tajima, Y.; Kawashima, I.; Fukushige, T.; Kanzaki, T.; Kanekura, T.; Ikekita, M.; Sugawara, K.; Suzuki, T.; Togawa, T.; Sakuraba, H. Uptake of a recombinant human alpha-L-iduronidase (laronidase) by cultured fibroblasts and osteoblasts (2008), Biol. Pharm. Bull., 31, 1691-1695.
[Pastores 2008] Pastores, G.M. Laronidase (Aldurazyme): enzyme replacement therapy for mucopolysaccharidosis type I (2008), Expert. Opin. Biol. Ther., 8, 1003-1009.
[Sugawara 2008] Sugawara, K.; Saito, S.; Ohno, K.; Okuyama, T.; Sakuraba, H. Structural study on mutant alpha-L-iduronidases: insight into mucopolysaccharidosis type I (2008), J. Hum. Genet., 53, 467-474.
[Kasper 2010] Kasper, D.C.; Iqbal, F.; Dvorakova, L.; Zeman, J.; Magner, M.; Bodamer, O.; Pollak, A.; Herkner, K.R.; Item, C.B. Rapid and accurate denaturating high performance liquid chromatography protocol for the detection of alpha-L-iduronidase mutations causing mucopolysaccharidosis type I (2010), Clin. Chim. Acta, 411, 345-350.
[Fu 2009] Fu, L.; Miao, Y.; Lo, S.; Seto, T.; Sun, S.; Xu, Z.; Clemens, S.; Clarke, L.; Kermode, A.; Jiang, L. Production and characterization of soluble human lysosomal enzyme ?-iduronidase with high activity from culture media of transgenic tobacco BY-2 cells (2009), Plant Sci., 177, 668-675.
[Galpin 2010] Galpin, J.; Clemens, S.; Kermode, A. The carboxy-terminal ER-retention motif, SEKDEL, influences the N-linked glycosylation of recombinant human ?-l-iduronidase but has little effect on enzyme activity in seeds of Brassica napus and Nicotiana tabacum (2010), Plant Sci., 178, 440-447.
[Sun 2011] Sun, L.; Li, C.; Song, X.; Zheng, N.; Zhang, H.; Dong, G. Three novel alpha-L-iduronidase mutations in 10 unrelated Chinese mucopolysaccharidosis type I families (2011), Genet. Mol. Biol., 34, 195-200.
[Vite 2011] Vite, C.H.; Wang, P.; Patel, R.T.; Walton, R.M.; Walkley, S.U.; Sellers, R.S.; Ellinwood, N.M.; Cheng, A.S.; White, J.T.; O’Neill, C.A.; Haskins, M. Biodistribution and pharmacodynamics of recombinant human alpha-L-iduronidase (rhIDU) in mucopolysaccharidosis type I-affected cats following multiple intrathecal administrations (2011), Mol. Genet. Metab., 103, 268-274.
[Maita 2012] Maita, N.; Taniguchi, H.; Sakuraba, H. Crystallization, X-ray diffraction analysis and SIRAS phasing of human alpha-L-iduronidase (2012), Acta Crystallogr. Sect. F, 68, 1363-1366.
[Baldo 2012] Baldo, G.; Quoos Mayer, F.; Burin, M.; Carrillo-Farga, J.; Matte, U.; Giugliani, R. Recombinant encapsulated cells overexpressing alpha-L-iduronidase correct enzyme deficiency in human mucopolysaccharidosis type I cells (2012), Cells Tissues Organs, 195, 323-329.
[Jung 2013] Jung, G.; Pabst, M.; Neumann, L.; Berger, A.; Lubec, G. Characterization of alpha-L-iduronidase (Aldurazyme) and its complexes (2013), J. Proteomics, 80, 26-33.
[Oussoren 2013] Oussoren, E.; Keulemans, J.; van Diggelen, O.P.; Oemardien, L.F.; Timmermans, R.G.; van der Ploeg, A.T.; Ruijter, G.J. Residual alpha-L-iduronidase activity in fibroblasts of mild to severe mucopolysaccharidosis type I patients (2013), Mol. Genet. Metab., 109, 377-381.
[Ou 2014] Ou, L.; Herzog, T.L.; Wilmot, C.M.; Whitley, C.B. Standardization of alpha-L-iduronidase enzyme assay with Michaelis-Menten kinetics (2014), Mol. Genet. Metab., 111, 113-115.
[Maita 2013] Maita, N.; Tsukimura, T.; Taniguchi, T.; Saito, S.; Ohno, K.; Taniguchi, H.; Sakuraba, H. Human alpha-L-iduronidase uses its own N-glycan as a substrate-binding and catalytic module (2013), Proc. Natl. Acad. Sci. USA, 110, 14628-14633.
[Breier 2017] Breier, A.C.; Ce, J.; Mezzalira, J.; Daitx, V.V.; Moraes, V.C.; Goldim, M.P.S.; Coelho, J.C. alpha-L-iduronidase and arylsulfatase B in dried blood spots on filter paper Biochemical parameters and time stability (2017), Clin. Biochem., 50, 431-435 .
[Cardon 2019] Cardon, F.; Pallisse, R.; Bardor, M.; Caron, A.; Vanier, J.; Ele Ekouna, J.P.; Lerouge, P.; Boitel-Conti, M.; Guillet, M. Brassica rapa hairy root based expression system leads to the production of highly homogenous and reproducible profiles of recombinant human alpha-L-iduronidase (2019), Plant Biotechnol. J., 17, 505-516 .
[Liu 2023] Liu, D.; Jiang, Z.; Deng, L.; Li, H.; Jiang, H. Identification of an alpha-L-iduronidase (IDUA) M1T mutation in a Chinese family with autosomal recessive mucopolysaccharidosis I (2023), Ann. N. Y. Acad. Sci., 1526, 114-125.